Organism: Homo sapiens
Type: enzyme
Location: Mitochondrion inner membrane
General function: Involved in cytochrome-c oxidase activity
Specific function: This protein is one of the nuclear-coded polypeptide chains of cytochrome c oxidase, the terminal oxidase in mitochondrial electron transport
Domains: COX7a (PF02238)

Associated metabolites
Oxygen; Water; Cholic acid (PMID 10592235)

Gene Ontology
Component: mitochondrial membrane part; mitochondrial respiratory chain; membrane part; cell part
Function: cytochrome-c oxidase activity; heme-copper terminal oxidase activity; catalytic activity; oxidoreductase activity; electron carrier activity

References
PMID 15489334, PMID 15057824, PMID 1327965, PMID 9344674, PMID 11997101, PMID 10335655, PMID 1309697

Protein: Cytochrome c oxidase subunit 7A1, mitochondrial (gene COX7A1, UniProt P24310, HMDBP02366, locus 19q13.1); also called Cytochrome c oxidase subunit VIIa-H, Cytochrome c oxidase subunit VIIa-M, Cytochrome c oxidase subunit VIIa-heart, Cytochrome c oxidase subunit VIIa-muscle